MATR3 (matrin 3)
Signalling relations curated in SPIKE. Organism: Homo sapiens.

- Upstream: MIR155 inhibits (-) MATR3. activity assay [Skalsky 2007, PMID 17881434]
- Upstream: ATR regulates (effect not stated) MATR3 by phosphorylation. QIN [Mu 2007, PMID 17478428]
- Upstream: ATM regulates (effect not stated) MATR3 by phosphorylation [Matsuoka 2007, PMID 17525332] [Mu 2007, PMID 17478428]
- Interacts with: SFPQ (IP) [PMID 11525732, 20421735]; DISC1 (Y2H) [PMID 17043677, 17145710]; NFKB1 (IP) [PMID 14743216]; NFKB2 (Y2H) [PMID 14743216, 17145710]; NONO (IP) [PMID 11525732]; PCBP1 (IP) [PMID 16713569]; MAP3K3 (Y2H) [PMID 14743216, 17145710]; GRB2 (Y2H) [PMID 17145710]; TTF2 (IP) [PMID 16713569]; STK24 (Y2H) [PMID 17145710]; H2AX (IP) [PMID 20000738]; GSTK1 (Y2H) [PMID 17145710, 17353931]; HNRNPK (IP) [PMID 16189514, 16713569]; RELA (Y2H) [PMID 14743216, 17145710]; GFI1B (IP) [PMID 16713569]